Pathway figure: Expression of myogenes in longissimus dorsi muscle during prenatal development in commercial and local Piau pigs
Paper: Expression of myogenes in longissimus dorsi muscle during prenatal development in commercial and local Piau pigs. Evelyze Pinheiro dos Reis, et al. Genet Mol Biol. 2016 Oct-Dec;39(4):589-599. PMC5127148, F1
Text mining of the figure suggests these Homo sapiens genes: SUFU, RBM24, EID2B, SOX7, MRAS, CHD8, HIF1AN, MAP2K1, MYOG, IKBKB, CSRP3, RSPO3, LEF1

Caption: . Functional gene networks and their interactions, showing the relationship between 13 genes (green). Twelve important subnets related to muscle development were included in biological process (pink), molecular function (violet) and metabolic pathway (yellow).
